MNXR172026: prostaglandin-E synthase

Reaction: prostaglandin G2 (MNXM1103934) = (15S)-15-hydroperoxy-prostaglandin E2 (MNXM33493)
Mass and charge balanced.
EC numbers: 5.3.99.3 (prostaglandin-E synthase)

The same reaction in each source database:
- Rhea 64364: prostaglandin G2 = (15S)-15-hydroperoxy-prostaglandin E2
- SABIO-RK 14116: Prostaglandin G2 = 15-Hydroperoxy-prostaglandin E2
